Akr1c6 (MGI:MGI:1933427)
GO-CAM causal activity model. Organism: Mus musculus.

Annotated activities:
- Akr1c6 has alcohol dehydrogenase (NADP+) activity; part of steroid biosynthetic process [PMID 12562828]
- Akr1c6 has estradiol 17-beta-dehydrogenase [NAD(P)+] activity [PMID 7737980]
- Akr1c6 acts causally upstream of or within steroid metabolic process [PMID 7737980]
- Akr1c6 acts causally upstream of or within negative regulation of mRNA splicing, via spliceosome [PMID 23636947]